Reaction: octadecanoyl-CoA + 1,2-Diacyl-sn-glycerol (1-(11Z)-octadecenoyl,2-(9Z)-octadecenoyl, 18:1(11Z)/18:1(9Z)) = CoA + Triacylglycerol (18:1(11Z)/18:1(9Z)/18:0)
Not balanced or not checked.
Compounds:
- octadecanoyl-CoA (MNXM1104352; chebi:57394), C39H66N7O17P3S, charge -4, SMILES CCCCCCCCCCCCCCCCCC(=O)SCCNC(=O)CCNC(=O)[C@H](O)C(C)(C)COP(=O)([O-])OP(=O)([O-])OC[C@H]1O[C@@H](N2C=NC3=C2N=CN=C3N)[C@H](O)[C@@H]1OP(=O)([O-])[O-]
- 1,2-Diacyl-sn-glycerol (1-(11Z)-octadecenoyl,2-(9Z)-octadecenoyl, 18:1(11Z)/18:1(9Z)) (MNXM145566; biggM:12dgr18111Z1819Z)
- CoA (MNXM727276; chebi:57287), C21H32N7O16P3S, charge -4, SMILES CC(C)(COP(=O)([O-])OP(=O)([O-])OC[C@H]1O[C@@H](N2C=NC3=C2N=CN=C3N)[C@H](O)[C@@H]1OP(=O)([O-])[O-])[C@@H](O)C(=O)NCCC(=O)NCCS
- Triacylglycerol (18:1(11Z)/18:1(9Z)/18:0) (MNXM728762; biggM:tag18111Z1819Z180)

The same reaction in each source database:
- BiGG: Coenzyme A + Triacylglycerol (18:1(11Z)/18:1(9Z)/18:0) = 1,2-Diacyl-sn-glycerol (1-(11Z)-octadecenoyl,2-(9Z)-octadecenoyl, 18:1(11Z)/18:1(9Z)) + Octadecanoyl-coa

Names: Acyl-CoA: diacylglycerol acyltransferase (18:0)

Source identifiers: BiGG ACOADAGAT18111Z1819Z180
MetaNetX MNXR138006
